Herelleviridae exonuclease
KEGG ortholog K27445
